Adam22 (MGI:MGI:1340046)
GO-CAM causal activity model. Organism: Mus musculus.

Annotated activities:
- Adam22 acts causally upstream of or within Schwann cell differentiation [mutant phenotype: PMID 15876356]
- Adam22 acts causally upstream of or within adult locomotory behavior [mutant phenotype: PMID 15876356]
- Adam22 acts causally upstream of or within gliogenesis (occurs in enteric nervous system) [genetic interaction: PMID 21068328]
- Adam22 acts causally upstream of or within myelination in peripheral nervous system [mutant phenotype: PMID 20220021]
- Adam22 acts causally upstream of or within myelination in peripheral nervous system (occurs in sciatic nerve) [mutant phenotype: PMID 15876356]
- Adam22 has protein binding; input Lgi4 [physical interaction: PMID 21068328]